TCEA2: innate immunity interactions
Curated in InnateDB. Organism: Homo sapiens.

- AKT1S1 physically interacts with TCEA2 (physical interaction). two hybrid pooling approach, PMID 16169070; two hybrid, PMID 16169070
- ALAS1 interacts with TCEA2 (physical association). two hybrid, PMID 25416956
- TCEA2 interacts with MAGEA11 (physical association). pull down, T cell, embryonic kidney cell line, PMID 16189514; affinity chromatography technology, PMID 16189514